MNXR119793: reaction in the MetaNetX namespace

Reaction: bacillithiol-fosfomycin = (1R,2S)-epoxypropylphosphonate + bacillithiol
Mass and charge balanced.
EC numbers: 2.5.1

The same reaction in each source database:
- MetaCyc RXN-16037: fosfomycin + bacillithiol = bacillithiol-fosfomycin
- ModelSEED rxn44234: Fosfomycin + BSH = bacillithiol-fosfomycin
